lipoteichoic acid
Mus musculus, Comparative Toxicogenomics Database, MeSH C009900

Lipoteichoic acid results in increased phosphorylation of protein:
- Akt1, Nfkbia, Rela (PMID 23500011)
- Map2k1, Map2k2, Raf1 (PMID 19573522)
- Mapk1, Mapk3 (PMID 18845389)
- Jun (PMID 17570322)
- Mapk8 (PMID 38754639)

Lipoteichoic acid results in increased expression of protein:
- Hmox1, Ptgs2 (PMID 23500011)
- Il6 (PMID 28003376)
- Lgals3 (PMID 38754639)
- Nos2 (PMID 15316927)

Lipoteichoic acid results in increased expression of mRNA:
- Grin2b (PMID 19653804)
- Nos2 (PMID 17570322)
- Tnf (PMID 18845389)

Lipoteichoic acid results in increased activity of protein:
- Tlr2 (PMID 28003376)

Lipoteichoic acid results in increased secretion of protein:
- Tnf (PMID 16373689)

Interactions in context:
- ALB protein inhibits the reaction [zinc protoporphyrin inhibits the reaction [lipoteichoic acid results in increased expression of NOS2 protein]] (PMID 19376148)
- [Particulate Matter co-treated with lipoteichoic acid] results in increased expression of CREB1 mRNA (PMID 19653804)
- [Vehicle Emissions co-treated with lipoteichoic acid] results in increased expression of CREB1 mRNA (PMID 19653804)
- [Particulate Matter co-treated with lipoteichoic acid] results in increased expression of GRIN1 mRNA (PMID 18926851)
- [Vehicle Emissions co-treated with lipoteichoic acid] results in increased expression of GRIN1 mRNA (PMID 18926851)
- [Particulate Matter co-treated with lipoteichoic acid] results in increased expression of GRIN2A mRNA (PMID 18926851, 19653804)
- [Vehicle Emissions co-treated with lipoteichoic acid] results in increased expression of GRIN2A mRNA (PMID 18926851, 19653804)
- [Particulate Matter co-treated with lipoteichoic acid] results in increased expression of GRIN2B mRNA (PMID 18926851)
- Particulate Matter promotes the reaction [lipoteichoic acid results in increased expression of GRIN2B mRNA] (PMID 19653804)
- [Vehicle Emissions co-treated with lipoteichoic acid] results in increased expression of GRIN2B mRNA (PMID 18926851)
- Vehicle Emissions promotes the reaction [lipoteichoic acid results in increased expression of GRIN2B mRNA] (PMID 19653804)
- 2-(4-morpholinyl)-8-phenyl-4H-1-benzopyran-4-one inhibits the reaction [lipoteichoic acid results in increased expression of HMOX1 protein] (PMID 23500011)
- 3-(4-methylphenylsulfonyl)-2-propenenitrile inhibits the reaction [lipoteichoic acid results in increased expression of HMOX1 protein] (PMID 23500011)
- HMOX1 protein inhibits the reaction [lipoteichoic acid results in increased expression of NOS2 protein] (PMID 15316927)
- prolinedithiocarbamate inhibits the reaction [lipoteichoic acid results in increased expression of HMOX1 protein] (PMID 23500011)
- SB 203580 inhibits the reaction [lipoteichoic acid results in increased expression of HMOX1 protein] (PMID 23500011)
- Protein Kinase Inhibitors inhibits the reaction [lipoteichoic acid results in increased expression of IL6 protein] (PMID 28003376)
- wogonin inhibits the reaction [lipoteichoic acid results in increased phosphorylation of JUN protein] (PMID 17570322)
- TLR2 protein affects the reaction [lipoteichoic acid results in increased expression of LGALS3 protein] (PMID 38754639)
- Propofol inhibits the reaction [lipoteichoic acid results in increased phosphorylation of MAP2K1 protein] (PMID 19573522)
- Propofol inhibits the reaction [lipoteichoic acid results in increased phosphorylation of MAP2K2 protein] (PMID 19573522)
- 2-(2-amino-3-methoxyphenyl)-4H-1-benzopyran-4-one inhibits the reaction [lipoteichoic acid results in increased phosphorylation of MAPK1 protein] (PMID 19376148)
- 2-amino-1-methyl-6-phenylimidazo(4,5-b)pyridine inhibits the reaction [lipoteichoic acid results in increased phosphorylation of MAPK1 protein] (PMID 18845389)
- Propofol inhibits the reaction [lipoteichoic acid results in increased phosphorylation of MAPK1 protein] (PMID 19573522)
- TLR2 protein affects the reaction [lipoteichoic acid results in increased phosphorylation of MAPK1 protein] (PMID 38754639)
- zinc protoporphyrin promotes the reaction [lipoteichoic acid results in increased phosphorylation of MAPK1 protein] (PMID 19376148)
- 2-(2-amino-3-methoxyphenyl)-4H-1-benzopyran-4-one inhibits the reaction [lipoteichoic acid results in increased phosphorylation of MAPK3 protein] (PMID 19376148)
- 2-amino-1-methyl-6-phenylimidazo(4,5-b)pyridine inhibits the reaction [lipoteichoic acid results in increased phosphorylation of MAPK3 protein] (PMID 18845389)
- Propofol inhibits the reaction [lipoteichoic acid results in increased phosphorylation of MAPK3 protein] (PMID 19573522)
- TLR2 protein affects the reaction [lipoteichoic acid results in increased phosphorylation of MAPK3 protein] (PMID 38754639)
- zinc protoporphyrin promotes the reaction [lipoteichoic acid results in increased phosphorylation of MAPK3 protein] (PMID 19376148)
- [Chlorpromazine co-treated with lipoteichoic acid] results in increased phosphorylation of MAPK8 protein (PMID 23238562)
- TIRAP gene mutant form inhibits the reaction [[Chlorpromazine co-treated with lipoteichoic acid] results in increased phosphorylation of MAPK8 protein] (PMID 23238562)
- 2-(4-morpholinyl)-8-phenyl-4H-1-benzopyran-4-one inhibits the reaction [lipoteichoic acid results in increased expression of NOS2 protein] (PMID 23500011)
- 3-(4-methylphenylsulfonyl)-2-propenenitrile inhibits the reaction [lipoteichoic acid results in increased expression of NOS2 protein] (PMID 23500011)
- benzyloxycarbonylleucyl-leucyl-leucine aldehyde inhibits the reaction [zinc protoporphyrin inhibits the reaction [lipoteichoic acid results in increased expression of NOS2 protein]] (PMID 19376148)
- cobaltiprotoporphyrin inhibits the reaction [lipoteichoic acid results in increased expression of NOS2 protein] (PMID 19497418, 23500011)
- Curcumin inhibits the reaction [lipoteichoic acid results in increased expression of NOS2 protein] (PMID 23500011)
- lactacystin inhibits the reaction [zinc protoporphyrin inhibits the reaction [lipoteichoic acid results in increased expression of NOS2 protein]] (PMID 19376148)
- oxidized-L-alpha-1-palmitoyl-2-arachidonoyl-sn-glycero-3-phosphorylcholine inhibits the reaction [lipoteichoic acid results in increased expression of NOS2 protein] (PMID 23500011)
- prolinedithiocarbamate inhibits the reaction [lipoteichoic acid results in increased expression of NOS2 protein] (PMID 23500011)
- Propofol inhibits the reaction [lipoteichoic acid results in increased expression of NOS2 mRNA] (PMID 19573522)
- Propofol inhibits the reaction [lipoteichoic acid results in increased expression of NOS2 protein] (PMID 19573522)
- pyrazolanthrone inhibits the reaction [lipoteichoic acid results in increased expression of NOS2 protein] (PMID 19497418, 23500011)
- pyrazolanthrone inhibits the reaction [zinc protoporphyrin inhibits the reaction [lipoteichoic acid results in increased expression of NOS2 protein]] (PMID 19376148)
- SB 203580 inhibits the reaction [lipoteichoic acid results in increased expression of NOS2 protein] (PMID 23500011)
- tanshinone inhibits the reaction [lipoteichoic acid results in increased expression of NOS2 protein] (PMID 23500011)
- TLR2 protein affects the reaction [lipoteichoic acid results in increased expression of NOS2 mRNA] (PMID 19573522)
- wogonin inhibits the reaction [lipoteichoic acid results in increased expression of NOS2 mRNA] (PMID 17570322)
- wogonin inhibits the reaction [lipoteichoic acid results in increased expression of NOS2 protein] (PMID 17570322)
- zinc protoporphyrin inhibits the reaction [lipoteichoic acid results in increased expression of NOS2 protein] (PMID 19376148)
- 2-(4-morpholinyl)-8-phenyl-4H-1-benzopyran-4-one inhibits the reaction [lipoteichoic acid results in increased expression of PTGS2 protein] (PMID 23500011)
- 3-(4-methylphenylsulfonyl)-2-propenenitrile inhibits the reaction [lipoteichoic acid results in increased expression of PTGS2 protein] (PMID 23500011)
- Curcumin inhibits the reaction [lipoteichoic acid results in increased expression of PTGS2 protein] (PMID 23500011)
- oxidized-L-alpha-1-palmitoyl-2-arachidonoyl-sn-glycero-3-phosphorylcholine inhibits the reaction [lipoteichoic acid results in increased expression of PTGS2 protein] (PMID 23500011)
- prolinedithiocarbamate inhibits the reaction [lipoteichoic acid results in increased expression of PTGS2 protein] (PMID 23500011)
- pyrazolanthrone inhibits the reaction [lipoteichoic acid results in increased expression of PTGS2 protein] (PMID 23500011)
- SB 203580 inhibits the reaction [lipoteichoic acid results in increased expression of PTGS2 protein] (PMID 23500011)
- tanshinone inhibits the reaction [lipoteichoic acid results in increased expression of PTGS2 protein] (PMID 23500011)
- Propofol inhibits the reaction [lipoteichoic acid results in increased phosphorylation of RAF1 protein] (PMID 19573522)
- TLR2 protein affects the reaction [lipoteichoic acid results in increased phosphorylation of RAF1 protein] (PMID 19573522)
- TIRAP gene mutant form inhibits the reaction [[Chlorpromazine co-treated with lipoteichoic acid] results in increased expression of TNF protein] (PMID 23238562)
- TIRAP protein results in increased susceptibility to [Chlorpromazine co-treated with lipoteichoic acid] (PMID 23238562)
- lipoteichoic acid binds to and results in increased activity of TLR2 protein (PMID 18845389)
- [lipoteichoic acid binds to and results in increased activity of TLR2 protein] which results in increased expression of TNF mRNA (PMID 18845389)
- TLR2 protein affects the reaction [lipoteichoic acid results in increased abundance of Nitrites] (PMID 19573522)
- 2-amino-1-methyl-6-phenylimidazo(4,5-b)pyridine inhibits the reaction [lipoteichoic acid results in increased expression of and results in increased secretion of TNF protein] (PMID 18845389)
- 2-amino-1-methyl-6-phenylimidazo(4,5-b)pyridine inhibits the reaction [lipoteichoic acid results in increased expression of TNF mRNA] (PMID 18845389)
- [Chlorpromazine co-treated with lipoteichoic acid] results in increased expression of TNF protein (PMID 23238562)
- cinnamaldehyde inhibits the reaction [lipoteichoic acid results in increased secretion of TNF protein] (PMID 17868967)
- Dactinomycin promotes the reaction [2-amino-1-methyl-6-phenylimidazo(4,5-b)pyridine inhibits the reaction [lipoteichoic acid results in increased expression of TNF mRNA]] (PMID 18845389)
- ethyl 6-(N-(2-chloro-4-fluorophenyl)sulfamoyl)cyclohex-1-ene-1-carboxylate inhibits the reaction [lipoteichoic acid results in increased secretion of TNF protein] (PMID 16373689)
- lipoteichoic acid results in increased expression of and results in increased secretion of TNF protein (PMID 18845389)
- Tetradecanoylphorbol Acetate inhibits the reaction [2-amino-1-methyl-6-phenylimidazo(4,5-b)pyridine inhibits the reaction [lipoteichoic acid results in increased expression of and results in increased secretion of TNF protein]] (PMID 18845389)

Effects on cell and tissue processes:
- lipoteichoic acid results in increased macrophage activation, in Macrophages, Cell Line (PMID 8881633)
- HMOX1 protein inhibits the reaction [lipoteichoic acid results in increased nitric oxide biosynthetic process], in Macrophages, Cell Line, Transformed (PMID 15316927)
- lipoteichoic acid results in increased nitric oxide biosynthetic process, in Macrophages, Cell Line, Transformed (PMID 15316927)
